AcoR regulon
Bacillus halodurans C-125, RegPrecise 3

Biological process: Acetoin utilization
Effector: Acetoin
Regulator family: Fis
Regulator locus tag: BH1826
Regulog: AcoR - Bacillales
Regulator type: Transcription factor
Regulation mode: activator
Size: 4 genes in 1 operons
Method: comparative genomics reconstruction; positions are relative to the first gene's start codon

Regulated operons:
Operon acoA-acoB-acoC-acoL
  Site: GACAATGTGAGACGTAACAGTGTTGCTAGTTT at -141 (score 5.7)
  acoA (BH1822): Acetoin dehydrogenase E1 component alpha-subunit (EC 1.2.4.-)
  acoB (BH1823): Acetoin dehydrogenase E1 component beta-subunit (EC 1.2.4.-)
  acoC (BH1824): Dihydrolipoamide acetyltransferase component (E2) of acetoin dehydrogenase complex (EC 2.3.1.-)
  acoL (BH1825): Dihydrolipoamide dehydrogenase of acetoin dehydrogenase (EC 1.8.1.4)
